Candidate Homo sapiens genes, from OCR of the figure and alias matching: HMOX1, CD36, FTH1, KEAP1, SLC7A11

Caption: Scheme of HO-1-regulated ferroptosis. HO-1 plays a dual role in ferroptosis, pro-ferroptotic and anti-ferroptotic effects. Erastin and sorafenib (xCT inhibitor) and RSL3 (glutathione peroxidase 4 (GPx4) inhibitor) can deplete glutathione, leading to ROS generation. In response to oxidative stress, nuclear factor erythroid 2-related factor 2 (Nrf2) disassociates from Kelch-like ECH-associated protein 1 (Keap1), and then migrates into nuclei, where it binds the antioxidant-response element (ARE) site of target genes such as HO-1 and ferritin. HO-1 catalyzes heme degradation to generate ferrous iron (Fe2+). Ferrous iron is highly reactive as a pro-oxidant and, thus, produces ROS. Excessive ROS damage intracellular structures and DNA, causing the peroxidation of lipid and protein and eventually cell death. Nrf2 induces ferritin expression to chelate ferrous iron, avoiding ROS overload. Recently, some small molecules were identified to possess a pro-ferroptosis effect through HO-1. Heme can directly activate HO-1 expression. Similar to erastin and sorafenib, BAY117089 can deplete GSH and increase ROS production, resulting in Nrf2−HO-1 activation and ferroptosis. Withaferin A directly targets Keap1 and releases Nrf2, followed by HO-1 activation, iron accumulation, and cell death. Magnesium isoglycyrrhizinate (MgIG) increases HO-1 expression and free cellular iron level. By contrast, the activation of HO-1 might provide a cytoprotective effect. For example, in erastin-, sorafenib-, and RSL-stimulated cells, ferritin expression is increased through the Nrf2−HO-1 pathway and neutralize iron toxicity. Nrf2-targeted antioxidant gene expression also benefits the acquisition of drug resistance. Artesunate also induces the Nrf2−HO-1 signal to assist cells to acquire drug resistance.
Paper: A Dual Role of Heme Oxygenase-1 in Cancer Cells. Shih-Kai Chiang, et al. Int J Mol Sci. 2019 Jan;20(1):39. PMC6337503, F2
Pathway figure: Scheme of HO-1-regulated ferroptosis
